1,2-Diacyl-sn-glycerol (1-(9Z)-octadecenoyl,2-(11Z)-octadecenoyl, 18:1(9Z)/18:1(11Z)) (cpd30072) in ModelSEED biochemistry

Formed in:
- H2O + 1-(9Z)-octadecenoyl,2-(11Z)-octadecenoyl-sn-glycerol 3-phosphate <=> Phosphate + 1,2-Diacyl-sn-glycerol (1-(9Z)-octadecenoyl,2-(11Z)-octadecenoyl, 18:1(9Z)/18:1(11Z)) (rxn35007)
- H2O + Triacylglycerol (18:1(9Z)/18:1(11Z)/16:0) <=> H+ + Palmitate + 1,2-Diacyl-sn-glycerol (1-(9Z)-octadecenoyl,2-(11Z)-octadecenoyl, 18:1(9Z)/18:1(11Z)) (rxn35123)
- H2O + Triacylglycerol (18:1(9Z)/18:1(11Z)/18:0) <=> H+ + ocdca + 1,2-Diacyl-sn-glycerol (1-(9Z)-octadecenoyl,2-(11Z)-octadecenoyl, 18:1(9Z)/18:1(11Z)) (rxn35124)
- H2O + Triacylglycerol (18:1(9Z)/18:1(11Z)/18:1(11Z)) <=> H+ + octadecenoate + 1,2-Diacyl-sn-glycerol (1-(9Z)-octadecenoyl,2-(11Z)-octadecenoyl, 18:1(9Z)/18:1(11Z)) (rxn35125)
- H2O + Triacylglycerol (18:1(9Z)/18:1(11Z)/18:1(9Z)) <=> H+ + 1,2-Diacyl-sn-glycerol (1-(9Z)-octadecenoyl,2-(11Z)-octadecenoyl, 18:1(9Z)/18:1(11Z)) + octadecenoate (18:1(9Z)) (rxn35126)
- H2O + Triacylglycerol (18:1(9Z)/18:1(11Z)/18:3(5Z,9Z,12Z)) <=> H+ + 1,2-Diacyl-sn-glycerol (1-(9Z)-octadecenoyl,2-(11Z)-octadecenoyl, 18:1(9Z)/18:1(11Z)) + pinolenic acid (18:3(5Z,9Z,12Z)) (rxn35127)
- H2O + Triacylglycerol (18:1(9Z)/18:1(11Z)/18:4(5Z,9Z,12Z,15Z)) <=> 1,2-Diacyl-sn-glycerol (1-(9Z)-octadecenoyl,2-(11Z)-octadecenoyl, 18:1(9Z)/18:1(11Z)) + coniferonic acid (18:4(5Z,9Z,12Z,15Z)) (rxn35128)
Consumed in:
- Palmitoyl-CoA + 1,2-Diacyl-sn-glycerol (1-(9Z)-octadecenoyl,2-(11Z)-octadecenoyl, 18:1(9Z)/18:1(11Z)) <=> CoA + Triacylglycerol (18:1(9Z)/18:1(11Z)/16:0) (rxn34829)
- octadecanoyl-CoA + 1,2-Diacyl-sn-glycerol (1-(9Z)-octadecenoyl,2-(11Z)-octadecenoyl, 18:1(9Z)/18:1(11Z)) <=> CoA + Triacylglycerol (18:1(9Z)/18:1(11Z)/18:0) (rxn34830)
- 1,2-Diacyl-sn-glycerol (1-(9Z)-octadecenoyl,2-(11Z)-octadecenoyl, 18:1(9Z)/18:1(11Z)) + (11Z)-octadecenoyl-coa <=> CoA + Triacylglycerol (18:1(9Z)/18:1(11Z)/18:1(11Z)) (rxn34831)
- Oleoyl-CoA + 1,2-Diacyl-sn-glycerol (1-(9Z)-octadecenoyl,2-(11Z)-octadecenoyl, 18:1(9Z)/18:1(11Z)) <=> CoA + Triacylglycerol (18:1(9Z)/18:1(11Z)/18:1(9Z)) (rxn34832)
- 1,2-Diacyl-sn-glycerol (1-(9Z)-octadecenoyl,2-(11Z)-octadecenoyl, 18:1(9Z)/18:1(11Z)) + pinolenyl-coa <=> CoA + Triacylglycerol (18:1(9Z)/18:1(11Z)/18:3(5Z,9Z,12Z)) (rxn34833)
- 1,2-Diacyl-sn-glycerol (1-(9Z)-octadecenoyl,2-(11Z)-octadecenoyl, 18:1(9Z)/18:1(11Z)) + coniferonyl-coa <=> CoA + Triacylglycerol (18:1(9Z)/18:1(11Z)/18:4(5Z,9Z,12Z,15Z)) (rxn34834)
- S-Adenosyl-L-methionine + 1,2-Diacyl-sn-glycerol (1-(9Z)-octadecenoyl,2-(11Z)-octadecenoyl, 18:1(9Z)/18:1(11Z)) <=> H+ + 5-Methylthioadenosine + diacylglycerolhomoserine (18:1(9Z)/18:1(11Z)) (rxn34845)
- H2O + 1,2-Diacyl-sn-glycerol (1-(9Z)-octadecenoyl,2-(11Z)-octadecenoyl, 18:1(9Z)/18:1(11Z)) <=> H+ + octadecenoate + 1-monoacylglycerol (18:1(9Z)) (rxn34874)
- ATP + 1,2-Diacyl-sn-glycerol (1-(9Z)-octadecenoyl,2-(11Z)-octadecenoyl, 18:1(9Z)/18:1(11Z)) <=> ADP + H+ + 1-(9Z)-octadecenoyl,2-(11Z)-octadecenoyl-sn-glycerol 3-phosphate (rxn34888)
- 1,2-Diacyl-sn-glycerol (1-(9Z)-octadecenoyl,2-(11Z)-octadecenoyl, 18:1(9Z)/18:1(11Z)) + 1-(11Z)-octadecenoyl,2-hexadecanoyl-sn-glycerol 3-phosphate <=> 1-octadec-11-enoyl-sn-glycerol 3-phosphate + Triacylglycerol (18:1(9Z)/18:1(11Z)/16:0) (rxn35066)
- 1,2-Diacyl-sn-glycerol (1-(9Z)-octadecenoyl,2-(11Z)-octadecenoyl, 18:1(9Z)/18:1(11Z)) + 1-(9Z)-octadecenoyl,2-hexadecanoyl-sn-glycerol 3-phosphate <=> 1-octadec-9-enoyl-sn-glycerol 3-phosphate + Triacylglycerol (18:1(9Z)/18:1(11Z)/16:0) (rxn35067)
- 1,2-Diacyl-sn-glycerol (1-(9Z)-octadecenoyl,2-(11Z)-octadecenoyl, 18:1(9Z)/18:1(11Z)) + 1-hexadecanoyl,2-(11Z)-octadecenoyl-sn-glycerol 3-phosphate <=> 1-hexadecanoyl-sn-glycerol 3-phosphate + Triacylglycerol (18:1(9Z)/18:1(11Z)/18:1(11Z)) (rxn35068)
- 1,2-Diacyl-sn-glycerol (1-(9Z)-octadecenoyl,2-(11Z)-octadecenoyl, 18:1(9Z)/18:1(11Z)) + 1-(11Z)-octadecenoyl,2-(11Z)-octadecenoyl-sn-glycerol 3-phosphate <=> 1-octadec-11-enoyl-sn-glycerol 3-phosphate + Triacylglycerol (18:1(9Z)/18:1(11Z)/18:1(11Z)) (rxn35069)
- 1,2-Diacyl-sn-glycerol (1-(9Z)-octadecenoyl,2-(11Z)-octadecenoyl, 18:1(9Z)/18:1(11Z)) + 1-(9Z)-octadecenoyl,2-(11Z)-octadecenoyl-sn-glycerol 3-phosphate <=> 1-octadec-9-enoyl-sn-glycerol 3-phosphate + Triacylglycerol (18:1(9Z)/18:1(11Z)/18:1(11Z)) (rxn35070)
- 1-Hexadecanoyl-2-(9Z-octadecenoyl)-sn-glycero-3-phosphate + 1,2-Diacyl-sn-glycerol (1-(9Z)-octadecenoyl,2-(11Z)-octadecenoyl, 18:1(9Z)/18:1(11Z)) <=> 1-hexadecanoyl-sn-glycerol 3-phosphate + Triacylglycerol (18:1(9Z)/18:1(11Z)/18:1(9Z)) (rxn35071)
- 1,2-Diacyl-sn-glycerol (1-(9Z)-octadecenoyl,2-(11Z)-octadecenoyl, 18:1(9Z)/18:1(11Z)) + 1-octadecanoyl,2-(9Z)-octadecenoyl-sn-glycerol 3-phosphate <=> 1-octadecanoyl-sn-glycerol 3-phosphate + Triacylglycerol (18:1(9Z)/18:1(11Z)/18:1(9Z)) (rxn35072)
- 1,2-Diacyl-sn-glycerol (1-(9Z)-octadecenoyl,2-(11Z)-octadecenoyl, 18:1(9Z)/18:1(11Z)) + 1-(11Z)-octadecenoyl,2-(9Z)-octadecenoyl-sn-glycerol 3-phosphate <=> 1-octadec-11-enoyl-sn-glycerol 3-phosphate + Triacylglycerol (18:1(9Z)/18:1(11Z)/18:1(9Z)) (rxn35073)
- 1,2-Diacyl-sn-glycerol (1-(9Z)-octadecenoyl,2-(11Z)-octadecenoyl, 18:1(9Z)/18:1(11Z)) + 1,2-di-(9Z)-octadecenoyl-sn-glycerol 3-phosphate <=> 1-octadec-9-enoyl-sn-glycerol 3-phosphate + Triacylglycerol (18:1(9Z)/18:1(11Z)/18:1(9Z)) (rxn35074)